Thioacetamide (part 9 of 9)
Rattus norvegicus, Comparative Toxicogenomics Database, MeSH D013853

- [Thioacetamide co-treated with Galactosamine co-treated with Lipopolysaccharides] results in decreased mitochondrion organization, in Liver, Mitochondria (PMID 36414212)
- Thioacetamide results in decreased mitochondrion organization, in Hippocampus, Mitochondria (PMID 33522075)
- Thioacetamide affects mitotic cell cycle, in Liver (PMID 26558467)
- mecobalamin inhibits the reaction [Thioacetamide affects myelin sheath], in CA3 Region, Hippocampal, Neurons (PMID 38511258)
- mecobalamin inhibits the reaction [Thioacetamide affects myelin sheath], in CA1 Region, Hippocampal, Neurons (PMID 38511258)
- Thioacetamide affects myelin sheath, in CA3 Region, Hippocampal, Neurons (PMID 38511258)
- Thioacetamide affects myelin sheath, in CA1 Region, Hippocampal, Neurons (PMID 38511258)
- honokiol inhibits the reaction [Thioacetamide results in decreased NADH dehydrogenase (ubiquinone) activity], in Hippocampus, Mitochondria (PMID 33522075)
- Thioacetamide results in decreased NADH dehydrogenase (ubiquinone) activity, in Hippocampus, Mitochondria (PMID 33522075)
- honokiol inhibits the reaction [[Thioacetamide affects NADH metabolic process] which results in increased abundance of NAD], in Hippocampus, Mitochondria (PMID 33522075)
- Thioacetamide affects NADH metabolic process, in Hippocampus, Mitochondria (PMID 33522075)
- [Thioacetamide affects NADH metabolic process] which results in increased abundance of NAD, in Hippocampus, Mitochondria (PMID 33522075)
- honokiol inhibits the reaction [[Thioacetamide affects NAD metabolic process] which results in decreased abundance of NAD], in Hippocampus, Mitochondria (PMID 33522075)
- Thioacetamide affects NAD metabolic process, in Hippocampus, Mitochondria (PMID 33522075)
- [Thioacetamide affects NAD metabolic process] which results in decreased abundance of NAD, in Hippocampus, Mitochondria (PMID 33522075)
- AM 1241 inhibits the reaction [Thioacetamide results in increased necrotic cell death], in Hepatocytes (PMID 33503444)
- Cilostazol inhibits the reaction [Thioacetamide results in increased necrotic cell death], in Kidney (PMID 30295103)
- Coffee inhibits the reaction [Thioacetamide results in increased necrotic cell death], in Liver (PMID 22899499)
- Curcumin inhibits the reaction [Thioacetamide results in increased necrotic cell death], in Hepatocytes (PMID 32718261)
- Febuxostat inhibits the reaction [Thioacetamide results in increased necrotic cell death], in Hepatocytes (PMID 39489394)
- Lactulose inhibits the reaction [[Thioacetamide co-treated with Galactosamine co-treated with Lipopolysaccharides] results in increased necrotic cell death], in Liver (PMID 36414212)
- pomegranate fruit rind inhibits the reaction [Thioacetamide results in increased necrotic cell death], in Hepatocytes (PMID 32718261)
- pomegranate fruit rind promotes the reaction [Curcumin inhibits the reaction [Thioacetamide results in increased necrotic cell death]], in Hepatocytes (PMID 32718261)
- qingdu inhibits the reaction [[Thioacetamide co-treated with Galactosamine co-treated with Lipopolysaccharides] results in increased necrotic cell death], in Liver (PMID 36414212)
- Silymarin inhibits the reaction [Thioacetamide results in increased necrotic cell death], in Liver (PMID 38504479)
- [Thioacetamide co-treated with Galactosamine co-treated with Lipopolysaccharides] results in increased necrotic cell death, in Liver (PMID 36414212)
- Thioacetamide results in increased necrotic cell death, in Liver (PMID 22899499, 24812151, 37008694)
- Thioacetamide results in increased necrotic cell death, in Liver, Hepatocytes (PMID 30380640)
- Thioacetamide results in increased necrotic cell death, in Hepatocytes (PMID 32718261, 33503444, 33522075)
- Thioacetamide results in increased necrotic cell death, in Kidney (PMID 30295103)
- thymoquinone inhibits the reaction [Thioacetamide results in increased necrotic cell death], in Liver (PMID 38504479)
- Valproic Acid inhibits the reaction [Thioacetamide results in increased necrotic cell death], in Liver (PMID 24812151)
- [Verapamil co-treated with Cilostazol] inhibits the reaction [Thioacetamide results in increased necrotic cell death], in Kidney (PMID 30295103)
- Verapamil inhibits the reaction [Thioacetamide results in increased necrotic cell death], in Kidney (PMID 30295103)
- desloratadine inhibits the reaction [Thioacetamide results in increased negative regulation of glutathione biosynthetic process], in Liver (PMID 39672344)
- montelukast inhibits the reaction [Thioacetamide results in increased negative regulation of glutathione biosynthetic process], in Liver (PMID 39716576)
- Thioacetamide results in increased negative regulation of glutathione biosynthetic process, in Liver (PMID 39672344, 39716576)
- Trimetazidine inhibits the reaction [Thioacetamide results in increased negative regulation of glutathione biosynthetic process], in Liver (PMID 39716576)
- indole-3-carbinol inhibits the reaction [Thioacetamide results in increased negative regulation of mitochondrial membrane potential], in Mitochondria, Mitochondrial Membranes (PMID 37150287)
- Thioacetamide results in increased negative regulation of mitochondrial membrane potential, in Mitochondria, Mitochondrial Membranes (PMID 37150287)
- desloratadine inhibits the reaction [Thioacetamide results in increased negative regulation of superoxide dismutase activity], in Liver (PMID 39672344)
- ferulic acid inhibits the reaction [Thioacetamide results in increased negative regulation of superoxide dismutase activity], in Liver (PMID 32278740)
- Gallic Acid inhibits the reaction [Thioacetamide results in increased negative regulation of superoxide dismutase activity], in Liver (PMID 32278740)
- Lactulose inhibits the reaction [Thioacetamide results in increased negative regulation of superoxide dismutase activity], in Brain (PMID 35961375)
- Lactulose inhibits the reaction [Thioacetamide results in increased negative regulation of superoxide dismutase activity], in Liver (PMID 35961375)
- montelukast inhibits the reaction [Thioacetamide results in increased negative regulation of superoxide dismutase activity], in Liver (PMID 39716576)
- Plant Extracts inhibits the reaction [Thioacetamide results in increased negative regulation of superoxide dismutase activity], in Liver (PMID 34436826)
- SB-332235 inhibits the reaction [Thioacetamide results in increased negative regulation of superoxide dismutase activity], in Brain (PMID 35961375)
- SB-332235 inhibits the reaction [Thioacetamide results in increased negative regulation of superoxide dismutase activity], in Liver (PMID 35961375)
- Silymarin inhibits the reaction [Thioacetamide results in increased negative regulation of superoxide dismutase activity], in Liver (PMID 32278740, 34436826)
- Thioacetamide results in increased negative regulation of superoxide dismutase activity, in Liver (PMID 32278740, 34436826, 35961375)
- Thioacetamide results in increased negative regulation of superoxide dismutase activity, in Brain (PMID 35961375)
- Trimetazidine inhibits the reaction [Thioacetamide results in increased negative regulation of superoxide dismutase activity], in Liver (PMID 39716576)
- Thioacetamide affects nitric oxide metabolic process, in Liver (PMID 30526075)
- [Thioacetamide affects nitric oxide metabolic process] which results in increased abundance of Nitric Oxide, in Liver (PMID 30526075)
- Verapamil inhibits the reaction [[Thioacetamide affects nitric oxide metabolic process] which results in increased abundance of Nitric Oxide], in Liver (PMID 30526075)
- Thioacetamide affects phospholipid homeostasis, in Liver (PMID 26222700)
- [Thioacetamide affects phospholipid homeostasis] which affects the abundance of Lysophospholipids, in Liver (PMID 26222700)
- [Thioacetamide affects phospholipid homeostasis] which affects the abundance of Lysophospholipids, in Serum (PMID 26222700)
- Thioacetamide affects positive regulation of apoptotic process, in Liver (PMID 23411599)
- [Diethylnitrosamine co-treated with Thioacetamide] results in increased positive regulation of cell population proliferation, in Liver (PMID 28943392)
- Thioacetamide affects positive regulation of cell population proliferation, in Liver (PMID 23411599)
- alloin inhibits the reaction [Thioacetamide results in increased positive regulation of cell size], in Liver, Ependymoglial Cells, Cell Body (PMID 30380640)
- Thioacetamide results in increased positive regulation of cell size, in Liver, Ependymoglial Cells, Cell Body (PMID 30380640)
- [Diethylnitrosamine co-treated with Thioacetamide] results in increased positive regulation of collagen biosynthetic process, in Liver (PMID 28943392)
- desloratadine inhibits the reaction [Thioacetamide results in increased positive regulation of connective tissue replacement involved in inflammatory response wound healing], in Liver (PMID 39672344)
- Thioacetamide results in increased positive regulation of connective tissue replacement involved in inflammatory response wound healing, in Liver (PMID 39672344)
- indole-3-carbinol inhibits the reaction [Thioacetamide results in increased positive regulation of glutathione biosynthetic process], in Brain, Liver (PMID 37150287)
- Thioacetamide results in increased positive regulation of glutathione biosynthetic process, in Brain, Liver (PMID 37150287)
- [Diethylnitrosamine co-treated with Thioacetamide] results in decreased positive regulation of glutathione peroxidase activity, in Liver (PMID 28943392)
- Thioacetamide results in increased positive regulation of hepatocyte apoptotic process, in Liver (PMID 35961375)
- desloratadine inhibits the reaction [Thioacetamide results in increased positive regulation of inflammatory response], in Liver (PMID 39672344)
- montelukast inhibits the reaction [Thioacetamide results in increased positive regulation of inflammatory response], in Liver (PMID 39716576)
- Thioacetamide results in increased positive regulation of inflammatory response, in Liver (PMID 39672344, 39716576)
- Trimetazidine inhibits the reaction [Thioacetamide results in increased positive regulation of inflammatory response], in Liver (PMID 39716576)
- desloratadine inhibits the reaction [Thioacetamide results in increased positive regulation of lipid catabolic process], in Liver (PMID 39672344)
- indole-3-carbinol inhibits the reaction [Thioacetamide results in increased positive regulation of lipid catabolic process], in Brain, Liver (PMID 37150287)
- montelukast inhibits the reaction [Thioacetamide results in increased positive regulation of lipid catabolic process], in Liver (PMID 39716576)
- Thioacetamide results in increased positive regulation of lipid catabolic process, in Brain, Liver (PMID 37150287)
- Thioacetamide results in increased positive regulation of lipid catabolic process, in Liver (PMID 39672344, 39716576)
- Trimetazidine inhibits the reaction [Thioacetamide results in increased positive regulation of lipid catabolic process], in Liver (PMID 39716576)
- Gallic Acid inhibits the reaction [Thioacetamide results in increased positive regulation of macrophage activation], in Liver, Kupffer Cells (PMID 32278740)
- Silymarin inhibits the reaction [Thioacetamide results in increased positive regulation of macrophage activation], in Liver, Kupffer Cells (PMID 32278740)
- Thioacetamide results in increased positive regulation of macrophage activation, in Liver, Kupffer Cells (PMID 32278740)
- [Diethylnitrosamine co-treated with Thioacetamide] results in decreased positive regulation of multicellular organism growth (PMID 28943392)
- Celecoxib inhibits the reaction [S100B protein promotes the reaction [Thioacetamide results in increased positive regulation of NAD(P)H oxidase activity]], in Astrocytes (PMID 34792689)
- pyrrolidine dithiocarbamic acid inhibits the reaction [S100B protein promotes the reaction [Thioacetamide results in increased positive regulation of NAD(P)H oxidase activity]], in Astrocytes (PMID 34792689)
- S100B protein promotes the reaction [Thioacetamide results in increased positive regulation of NAD(P)H oxidase activity], in Astrocytes (PMID 34792689)
- Thioacetamide results in increased positive regulation of NAD(P)H oxidase activity, in Astrocytes (PMID 34792689)
- vatalanib inhibits the reaction [S100B protein promotes the reaction [Thioacetamide results in increased positive regulation of NAD(P)H oxidase activity]], in Astrocytes (PMID 34792689)
- VEGFA protein promotes the reaction [S100B protein promotes the reaction [Thioacetamide results in increased positive regulation of NAD(P)H oxidase activity]], in Astrocytes (PMID 34792689)
- montelukast inhibits the reaction [Thioacetamide results in increased positive regulation of necrotic cell death], in Liver (PMID 39716576)
- Thioacetamide results in increased positive regulation of necrotic cell death, in Liver (PMID 39716576)
- Trimetazidine inhibits the reaction [Thioacetamide results in increased positive regulation of necrotic cell death], in Liver (PMID 39716576)
- chrysin inhibits the reaction [Thioacetamide results in increased positive regulation of neuron death], in Brain (PMID 30500344)
- Thioacetamide results in increased positive regulation of neuron death, in Brain (PMID 30500344)
- S100B protein promotes the reaction [Thioacetamide results in increased positive regulation of NF-kappaB transcription factor activity], in Astrocytes (PMID 34792689)
- Thioacetamide results in increased positive regulation of NF-kappaB transcription factor activity, in Astrocytes (PMID 34792689)
- Lactulose inhibits the reaction [Thioacetamide results in increased positive regulation of nitric oxide biosynthetic process], in Serum (PMID 35961375)
- montelukast inhibits the reaction [Thioacetamide results in increased positive regulation of nitric oxide biosynthetic process], in Liver (PMID 39716576)
- SB-332235 inhibits the reaction [Thioacetamide results in increased positive regulation of nitric oxide biosynthetic process], in Serum (PMID 35961375)
- Thioacetamide results in increased positive regulation of nitric oxide biosynthetic process, in Serum (PMID 35961375)
- Thioacetamide results in increased positive regulation of nitric oxide biosynthetic process, in Liver (PMID 39716576)
- Trimetazidine inhibits the reaction [Thioacetamide results in increased positive regulation of nitric oxide biosynthetic process], in Liver (PMID 39716576)
- Lactulose inhibits the reaction [Thioacetamide results in increased positive regulation of oxidative stress-induced neuron death], in Brain (PMID 35961375)
- Thioacetamide results in increased positive regulation of oxidative stress-induced neuron death, in Brain (PMID 35961375)
- Celecoxib inhibits the reaction [S100B protein promotes the reaction [Thioacetamide results in increased positive regulation of protein localization to nucleus]], in Astrocytes (PMID 34792689)
- S100B protein promotes the reaction [Thioacetamide results in increased positive regulation of protein localization to nucleus], in Astrocytes (PMID 34792689)
- S100B protein promotes the reaction [Thioacetamide results in increased positive regulation of protein localization to nucleus], in Cerebral Cortex, Astrocytes (PMID 34792689)
- S100B protein promotes the reaction [VEGFA protein promotes the reaction [Thioacetamide results in increased positive regulation of protein localization to nucleus]], in Astrocytes (PMID 34792689)
- Thioacetamide results in increased positive regulation of protein localization to nucleus, in Astrocytes (PMID 34792689)
- Thioacetamide results in increased positive regulation of protein localization to nucleus, in Cerebral Cortex, Astrocytes (PMID 34792689)
- vatalanib inhibits the reaction [S100B protein promotes the reaction [Thioacetamide results in increased positive regulation of protein localization to nucleus]], in Astrocytes (PMID 34792689)
- VEGFA protein promotes the reaction [S100B protein promotes the reaction [Thioacetamide results in increased positive regulation of protein localization to nucleus]], in Astrocytes (PMID 34792689)
- VEGFA protein promotes the reaction [Thioacetamide results in increased positive regulation of protein localization to nucleus], in Astrocytes (PMID 34792689)
- S100B protein promotes the reaction [Thioacetamide results in increased positive regulation of reactive oxygen species biosynthetic process], in Astrocytes (PMID 34792689)
- Thioacetamide results in increased positive regulation of reactive oxygen species biosynthetic process, in Astrocytes (PMID 34792689)
- Caffeine inhibits the reaction [Thioacetamide results in decreased positive regulation of urine volume], in Liver (PMID 21076499)
- Thioacetamide results in decreased positive regulation of urine volume, in Liver (PMID 21076499)
- carvacrol inhibits the reaction [Thioacetamide results in increased protein-glutamine gamma-glutamyltransferase activity], in Serum (PMID 34155936)
- Thioacetamide results in increased protein-glutamine gamma-glutamyltransferase activity, in Serum (PMID 32840391, 34155936)
- Ursodeoxycholic Acid inhibits the reaction [Thioacetamide results in increased protein-glutamine gamma-glutamyltransferase activity], in Serum (PMID 34155936)
- honokiol inhibits the reaction [[Thioacetamide affects reactive oxygen species metabolic process] which results in increased abundance of Reactive Oxygen Species], in Hippocampus, Mitochondria (PMID 33522075)
- mecobalamin inhibits the reaction [[Thioacetamide results in increased reactive oxygen species metabolic process] which results in increased abundance of Reactive Oxygen Species], in Hippocampus (PMID 38511258)
- Thioacetamide affects reactive oxygen species metabolic process, in Hippocampus, Mitochondria (PMID 33522075)
- [Thioacetamide affects reactive oxygen species metabolic process] which results in increased abundance of Reactive Oxygen Species, in Hippocampus, Mitochondria (PMID 33522075)
- Thioacetamide results in increased reactive oxygen species metabolic process, in Hippocampus (PMID 38511258)
- [Thioacetamide results in increased reactive oxygen species metabolic process] which results in increased abundance of Reactive Oxygen Species, in Hippocampus (PMID 38511258)
- Thioacetamide affects regulation of bile acid metabolic process, in Liver (PMID 26222700)
- [Thioacetamide affects regulation of bile acid metabolic process] which results in decreased abundance of Deoxycholic Acid, in Liver (PMID 26222700)
- [Thioacetamide affects regulation of bile acid metabolic process] which results in decreased abundance of Glycochenodeoxycholic Acid, in Liver (PMID 26222700)
- [Thioacetamide affects regulation of bile acid metabolic process] which results in decreased abundance of Glycodeoxycholic Acid, in Serum (PMID 26222700)
- [Thioacetamide affects regulation of bile acid metabolic process] which results in increased abundance of Cholic Acid, in Serum (PMID 26222700)
- [Thioacetamide affects regulation of bile acid metabolic process] which results in increased abundance of Deoxycholic Acid, in Serum (PMID 26222700)
- [Thioacetamide affects regulation of bile acid metabolic process] which results in increased abundance of Taurochenodeoxycholic Acid, in Serum (PMID 26222700)
- [Thioacetamide affects regulation of bile acid metabolic process] which results in increased abundance of Taurocholic Acid, in Liver (PMID 26222700)
- [Thioacetamide affects regulation of bile acid metabolic process] which results in increased abundance of Taurocholic Acid, in Serum (PMID 26222700)
- [Thioacetamide affects regulation of bile acid metabolic process] which results in increased abundance of Taurodeoxycholic Acid, in Serum (PMID 26222700)
- [Thioacetamide affects regulation of bile acid metabolic process] which results in increased abundance of Ursodeoxycholic Acid, in Liver (PMID 26222700)
- [Thioacetamide affects regulation of bile acid metabolic process] which results in increased abundance of Ursodeoxycholic Acid, in Serum (PMID 26222700)
- [Thioacetamide affects regulation of bile acid metabolic process] which results in increased abundance of ursodoxicoltaurine, in Liver (PMID 26222700)
- [Thioacetamide affects regulation of bile acid metabolic process] which results in increased abundance of ursodoxicoltaurine, in Serum (PMID 26222700)
- Thioacetamide affects regulation of fatty acid metabolic process, in Liver (PMID 26222700)
- [Thioacetamide affects regulation of fatty acid metabolic process] which results in decreased abundance of Linoleic Acid, in Serum (PMID 26222700)
- [Thioacetamide affects regulation of fatty acid metabolic process] which results in decreased abundance of Oleic Acid, in Serum (PMID 26222700)
- [Thioacetamide affects regulation of fatty acid metabolic process] which results in increased abundance of Linoleic Acid, in Liver (PMID 26222700)
- [Thioacetamide affects regulation of fatty acid metabolic process] which results in increased abundance of Oleic Acid, in Liver (PMID 26222700)
- honokiol inhibits the reaction [Thioacetamide affects regulation of mitochondrial membrane potential], in Hippocampus, Mitochondria (PMID 33522075)
- Thioacetamide affects regulation of mitochondrial membrane potential, in Hippocampus, Mitochondria (PMID 33522075)
- Cilostazol inhibits the reaction [Thioacetamide results in increased response to oxidative stress], in Kidney (PMID 30295103)
- Melatonin inhibits the reaction [Thioacetamide results in increased response to oxidative stress], in Liver (PMID 16098091)
- Thioacetamide results in increased response to oxidative stress, in Liver (PMID 16098091)
- Thioacetamide results in increased response to oxidative stress, in Kidney (PMID 30295103)
- [Verapamil co-treated with Cilostazol] inhibits the reaction [Thioacetamide results in increased response to oxidative stress], in Kidney (PMID 30295103)
- Verapamil inhibits the reaction [Thioacetamide results in increased response to oxidative stress], in Kidney (PMID 30295103)
- AM 1241 inhibits the reaction [Thioacetamide results in decreased superoxide dismutase activity], in Liver (PMID 33503444)
- Berberine inhibits the reaction [Thioacetamide results in decreased superoxide dismutase activity], in Liver (PMID 30138605)
- Curcumin inhibits the reaction [Thioacetamide results in decreased superoxide dismutase activity], in Liver (PMID 32718261)
- Febuxostat inhibits the reaction [Thioacetamide results in decreased superoxide dismutase activity], in Liver (PMID 39489394)
- pomegranate fruit rind inhibits the reaction [Thioacetamide results in decreased superoxide dismutase activity], in Liver (PMID 32718261)
- pomegranate fruit rind promotes the reaction [Curcumin inhibits the reaction [Thioacetamide results in decreased superoxide dismutase activity]], in Liver (PMID 32718261)
- Silymarin inhibits the reaction [Thioacetamide results in decreased superoxide dismutase activity], in Liver (PMID 33503444, 38504479)
- Thioacetamide results in decreased superoxide dismutase activity, in Liver (PMID 28181416, 30138605, 32718261)
- Thioacetamide results in increased superoxide dismutase activity, in Liver (PMID 30526075)
- thymoquinone inhibits the reaction [Thioacetamide results in decreased superoxide dismutase activity], in Liver (PMID 38504479)
- Verapamil inhibits the reaction [Thioacetamide results in increased superoxide dismutase activity], in Liver (PMID 30526075)
- Lactulose inhibits the reaction [[Thioacetamide co-treated with Galactosamine co-treated with Lipopolysaccharides] results in increased tight junction disassembly], in Colon (PMID 36414212)
- qingdu inhibits the reaction [[Thioacetamide co-treated with Galactosamine co-treated with Lipopolysaccharides] results in increased tight junction disassembly], in Colon (PMID 36414212)
- [Thioacetamide co-treated with Galactosamine co-treated with Lipopolysaccharides] results in increased tight junction disassembly, in Colon (PMID 36414212)
- chloroquine diphosphate inhibits the reaction [Thioacetamide results in decreased translation], in Serum (PMID 29133031)
- [Doxorubicin co-treated with chloroquine diphosphate] inhibits the reaction [Thioacetamide results in decreased translation], in Serum (PMID 29133031)
- Doxorubicin inhibits the reaction [Thioacetamide results in decreased translation], in Serum (PMID 29133031)
- Thioacetamide results in decreased translation, in Serum (PMID 29133031)
- Thioacetamide results in decreased triglyceride biosynthetic process, in Serum (PMID 28181416)
- Thioacetamide results in increased triglyceride biosynthetic process, in Liver (PMID 28181416)
- honokiol inhibits the reaction [Thioacetamide results in decreased ubiquinol-cytochrome-c reductase activity], in Hippocampus, Mitochondria (PMID 33522075)
- Thioacetamide results in decreased ubiquinol-cytochrome-c reductase activity, in Hippocampus, Mitochondria (PMID 33522075)
- honokiol inhibits the reaction [[Thioacetamide affects ubiquinone biosynthetic process] which results in decreased abundance of coenzyme Q10], in Hippocampus, Mitochondria (PMID 33522075)
- Thioacetamide affects ubiquinone biosynthetic process, in Hippocampus, Mitochondria (PMID 33522075)
- [Thioacetamide affects ubiquinone biosynthetic process] which results in decreased abundance of coenzyme Q10, in Hippocampus, Mitochondria (PMID 33522075)
- Febuxostat inhibits the reaction [[Thioacetamide affects urate metabolic process] which results in increased abundance of Uric Acid], in Serum (PMID 39489394)
- Thioacetamide affects urate metabolic process, in Serum (PMID 39489394)
- [Thioacetamide affects urate metabolic process] which results in increased abundance of Uric Acid, in Serum (PMID 39489394)
